Relations of Homo sapiens RSU1 in Comparative Toxicogenomics Database, through Pathway Commons
Gene-to-gene relations here were derived automatically, often by joining two papers through a shared chemical. They need not mean that one gene acts on the other.

RSU1 has its expression controlled by INS [PMID 28628672]; NOG [PMID 27188386].
RSU1 is affected by 17beta-estradiol [PMID 19167446]; 3-isobutyl-1-methyl-7H-xanthine [PMID 28628672]; Arsenic Trioxide [PMID 26705709]; CGP 52608 [PMID 28238834]; Enterolactone [PMID 19167446]; N(alpha)-methyl-L-tryptophan [PMID 31054353]; all-trans-retinoic acid [PMID 33167477]; aristolochic acid A [PMID 33212167]; arsenite(3-) [PMID 23974009]; bisphenol A [PMID 28628672, 31601247, 34186270, 37567409]; bisphenol F [PMID 34186270]; bortezomib [PMID 20977926]; cisplatin [PMID 21858171]; coumestrol [PMID 19167446]; cyclosporin A [PMID 20106945, 25562108]; dexamethasone [PMID 28628672]; dorsomorphin [PMID 27188386]; ethyl methanesulfonate [PMID 23649840]; folic acid [PMID 21867686]; fulvestrant [PMID 31601247]; indometacin [PMID 28628672]; ivermectin [PMID 32959892]; methyl methanesulfonate [PMID 23649840]; piroxicam [PMID 21858171]; temozolomide [PMID 31758290].
RSU1 is affected by valproic acid [PMID 17292431, 23179753, 24383497, 25192806, 25979313, 26272509 and 2 more].
RSU1 is in a complex with RORA.